MNXR157237: Fatty acid enoyl isomerase FabM reaction 181

Reaction: Cis Octadec 2 enoyl acyl carrier protein = Trans Octadec 2 enoyl acyl carrier protein
Not balanced or not checked.
Compounds:
- Cis Octadec 2 enoyl acyl carrier protein (MNXM1091692; biggM:2cocdacp)
- Trans Octadec 2 enoyl acyl carrier protein (MNXM1091737; biggM:2tocdacp)

The same reaction in each source database:
- BiGG FABM2 (Fatty acid enoyl isomerase FabM reaction 181): Cis Octadec 2 enoyl acyl carrier protein = Trans Octadec 2 enoyl acyl carrier protein
